Category: Centrosome
Organism: Homo sapiens
Source: HPA subcellular, location

Members (469):
AAAS, ABCA13, ACADS, ACTR8, ACTRT3, ADCK2, ADPGK, AHI1, AK6, AKAP9, AKNA, ALDH8A1, ALMS1, ALPK1, AMN1, ANKRD31, ANKRD45, ANP32A, ANP32B, ANP32D, ANP32E, APEX1, APOBR, ARHGAP29, ARHGAP40, ARHGEF38, ARL2BP, ARL3, ATF3, ATG5, AUH, AUNIP, AURKA, AVEN, B9D2, BCAR3, BCAS2, BEAN1, BHLHE22, BICC1, BIRC7, BLTP1, BRMS1, BUD31, C16orf74, C1QTNF2, C2CD3, C2orf74, C3orf49, C9orf40
CABCOCO1, CAMK2N2, CAPN7, CAPRIN2, CAPS2, CASP2, CBY1, CCDC39, CCDC51, CCDC74A, CCDC74B, CCDC88A, CCDC88B, CCDC92, CCNF, CD163L1, CDC45, CDIP1, CDK2, CDK5RAP2, CDKL2, CDKN1B, CEP112, CEP128, CEP152, CEP164, CEP170, CEP170B, CEP19, CEP192, CEP20, CEP250, CEP290, CEP350, CEP43, CEP57, CEP63, CEP70, CEP72, CEP85, CEP89, CEP97, CETN2, CETN3, CFAP298, CFAP300, CFAP418, CFAP70, CHMP1A, CHODL
CHPF, CHST15, CIB2, CIP2A, CKAP2, CKAP5, CLEC11A, CLHC1, CLIC4, CLRN1, CNOT10, CNTLN, CNTRL, CNTROB, CPAP, CPE, CRACDL, CREB1, CRIP1, CRMP1, CROCC, CSPP1, CTNNBL1, CUEDC1, DAPK1, DCAF13, DCC, DCTN2, DCTN4, DENND1C, DHRS1, DHX35, DIS3L, DNAH12, DNAH14, DNAJC28, DNAL1, DNAL4, DRD4, DUSP21, DVL3, DYNC1H1, DYNC1I2, DYNC1LI1, DYNC1LI2, DYNC2I1, DYNC2I2, DYRK1A, DZIP1, E2F1
EDRF1, EEF1AKMT3, ELP6, EMC6, ENGASE, ENKD1, EPS8L2, ERC1, ERCC6L, ERVV-1, ERVV-2, EXOC6, EXTL1, FAM117B, FAM161A, FAM186B, FAM241B, FANCE, FBF1, FBXO9, FCHO2, FCMR, FEZF2, FGF11, FGF23, FHDC1, FKBP11, FNDC3A, FNTB, GAPDHS, GATD3, GINS4, GLI2, GLT8D1, GNAI1, GNAI3, GNB5, GOLGA6A, GOLGA6B, GOLGA6C, GOLGA6D, GPAA1, GRAP, GRAPL, GRB2, GTSE1, GVQW3, HAUS1, HAUS2, HAUS7
HDAC6, HEMK2, HIPK1, HK2, HMMR, HNMT, HORMAD2, HOXB4, HSPA4L, HSPBP1, ID2, IFT70A, IFT70B, IFT81, IL1RN, ILRUN, INPP4B, INTS6L, INVS, IQSEC1, ISM2, ITGB6, ITPRIPL2, IVL, JADE1, KATNAL1, KCNH5, KCTD16, KIAA0753, KIF19, KIF20B, KIF2A, KIF2C, KIF6, KIFC1, KLHL21, KLHL35, KMT5B, KXD1, LEO1, LEPROT, LGI2, LGR4, LGR5, LMF2, LMNTD1, LONRF1, LRRC45, LRRC7, LRRCC1
LTB, LUZP1, LZTR1, MAGEB16, MAL, MAP7D3, MAP9, MAPKAPK2, MAPRE1, MDH1, MFAP1, MKKS, MLF1, MME, MPHOSPH9, MT-ND4L, MTHFR, MTMR11, MTMR9, MYO18B, MZT2A, MZT2B, N4BP3, NAA11, NAE1, NDC80, NEDD1, NEFH, NEK2, NEUROD4, NFE2L2, NIN, NIT2, NLRC5, NMRK1, NPTX2, NR6A1, NUBP1, NUDT5, NUP107, OAS2, OBSL1, ODAD4, ODF2, OR4N4, OR4N4C, PAFAH1B1, PAOX, PCDH9, PCDHB15
PCLAF, PCNT, PDCD6IP, PDCL2, PDE4C, PELI1, PELI2, PGBD4, PIAS4, PIBF1, PIK3C2G, PINLYP, PKN2, PLAG1, PLEKHG6, PLEKHG7, PLEKHH1, PLEKHS1, PLK4, PLVAP, PNMA5, POFUT1, POLR3H, PPP4R3B, PRKAR2B, PRPF6, PRR23E, PRR32, PSMA1, PSMB5, PSMD5, PXN, QRSL1, RAB23, RAB26, RAB34, RAB3A, RAB3IP, RABL2A, RABL2B, RABL6, RAPGEF6, RAPSN, RFPL4A, RFPL4AL1, RGL4, RHEBL1, RILPL1, RLBP1, RMDN1
RNF39, RRAGD, RSPH1, RTTN, RUVBL2, S100Z, SAXO2, SDCCAG8, SEMA4D, SENP7, SERINC5, SERPINB6, SFR1, SHTN1, SIRPB1, SKA3, SLAIN2, SLC18A2, SLC1A4, SLC35A4, SLC8A3, SMAD4, SMAD7, SMIM18, SNAP29, SNCG, SORBS1, SP6, SPICE1, SPIN4, SPPL2B, SRGAP1, SRGAP2, SRGAP2B, SRGAP2C, SRGAP3, SRRM5, SSX2IP, ST7L, STEEP1, STIL, STK11, STK26, STK32A, SYNJ1, TACR1, TAPT1, TBC1D31, TBC1D8, TBX15
TCEA2, TCHP, TDRKH, TECPR2, TEK, TEX12, TEX9, TGIF2, THAP6, THBS2, TMEM132C, TMEM170B, TMEM63C, TMEM86B, TNFAIP3, TOP6BL, TP73, TRAF5, TRIM2, TRIM34, TRIM38, TRIM46, TRPV3, TSEN2, TSSK1B, TTC39A, TTC6, TTI2, TUBGCP2, TUBGCP4, TUBGCP5, TWSG1, TXLNA, TYSND1, UBA3, UBE2Q1, UBL3, UBR4, UBXN2A, UGP2, UNC5CL, UQCC6, USF3, USP38, VASH1, VCPIP1, VPS37A, WASHC5, WDR19, WDR90
ZBED1, ZBTB24, ZFAND1, ZFP90, ZNF12, ZNF121, ZNF274, ZNF280D, ZNF296, ZNF322, ZNF365, ZNF616, ZNF620, ZNF677, ZNF747, ZNF766, ZNF780A, ZNF780B, ZSCAN10